Equation: (S)-dihydroorotate + fumarate = orotate + succinate
Left side:
- (S)-dihydroorotate: CHEBI:30864; formula C5H5N2O4, charge -1; SMILES O=C1C[C@@H](C(=O)[O-])NC(=O)N1
- fumarate [fumarate(2−)]: CHEBI:29806; formula C4H2O4, charge -2; SMILES O=C([O-])/C=C/C(=O)[O-]
Right side:
- orotate: CHEBI:30839; formula C5H3N2O4, charge -1; SMILES O=C([O-])c1cc(=O)[nH]c(=O)[nH]1
- succinate [succinate(2−)]: CHEBI:30031; formula C4H4O4, charge -2; SMILES O=C([O-])CCC(=O)[O-]
Reaction SMILES (left to right): O=C1C[C@@H](C(=O)[O-])NC(=O)N1.O=C([O-])/C=C/C(=O)[O-]>>O=C1C=C(C(=O)[O-])NC(=O)N1.O=C([O-])CCC(=O)[O-]
Status: approved, chemically balanced.
Specific form of: (S)-dihydroorotate + A = orotate + AH2 (RHEA:18073)

Enzymes curated in Swiss-Prot (40 proteins, 40 organisms):
- Lactococcus lactis subsp. cremoris (strain MG1363): pyrDA (A2RJT9; experimental; PMID:8021180)
- Saccharomyces cerevisiae (strain ATCC 204508 / S288c) (Baker's yeast): URA1 (P28272; experimental; PMID:15196933)
- Aeropyrum pernix (strain ATCC 700893 / DSM 11879 / JCM 9820 / NBRC 100138 / K1): pyrD (Q9YFI6)
- Aquifex aeolicus (strain VF5): pyrD (O66461)
- Enterococcus faecalis (strain ATCC 700802 / V583): pyrDA (P59626)
- Kluyveromyces lactis (strain ATCC 8585 / CBS 2359 / DSM 70799 / NBRC 1267 / NRRL Y-1140 / WM37) (Yeast) (Candida sphaerica): URA1 (Q7Z895)
- Lachancea kluyveri (strain ATCC 58438 / CBS 3082 / BCRC 21498 / NBRC 1685 / JCM 7257 / NCYC 543 / NRRL Y-12651) (Yeast) (Saccharomyces kluyveri): URA1 (Q7Z892)
- Lacticaseibacillus paracasei (strain ATCC 334 / BCRC 17002 / CCUG 31169 / CIP 107868 / KCTC 3260 / NRRL B-441) (Lactobacillus paracasei): pyrD (Q038Z3)
- Lactiplantibacillus plantarum (strain ATCC BAA-793 / NCIMB 8826 / WCFS1) (Lactobacillus plantarum): pyrD (P77887)
- Lactobacillus acidophilus (strain ATCC 700396 / NCK56 / N2 / NCFM): pyrD (Q5FJB5)
- Lactobacillus delbrueckii subsp. bulgaricus (strain ATCC 11842 / DSM 20081 / BCRC 10696 / JCM 1002 / NBRC 13953 / NCIMB 11778 / NCTC 12712 / WDCM 00102 / Lb 14): pyrD (Q1G864)
- Lactobacillus delbrueckii subsp. bulgaricus (strain ATCC BAA-365 / Lb-18): pyrD (Q047M3)
- Lactobacillus helveticus (strain DPC 4571): pyrD (A8YVZ9)
- Lactobacillus johnsonii (strain CNCM I-12250 / La1 / NCC 533): pyrD (Q74J29)
- Lactococcus lactis subsp. cremoris (Streptococcus cremoris): pyrDA (Q53ZE5)
- Lactococcus lactis subsp. lactis (strain IL1403) (Streptococcus lactis): pyrDA (Q9CFC9)
- Limosilactobacillus reuteri (strain DSM 20016) (Lactobacillus reuteri): pyrD (A5VHS3)
- Limosilactobacillus reuteri subsp. reuteri (strain JCM 1112) (Lactobacillus reuteri): pyrD (B2G5A3)
- Naumovozyma castellii (Yeast) (Saccharomyces castellii): URA1 (Q6V3X0)
- Pediococcus pentosaceus (strain ATCC 25745 / CCUG 21536 / LMG 10740 / 183-1w): pyrD (Q03HA9)
- Saccharomyces bayanus (Yeast) (Saccharomyces uvarum x Saccharomyces eubayanus): URA1 (Q7Z894)
- Saccharomyces mikatae (Yeast): URA1 (Q7Z893)
- Saccharomyces paradoxus (Yeast) (Saccharomyces douglasii): URA1 (Q7Z891)
- Solibacter usitatus (strain Ellin6076): pyrD (Q01YA2)
- Streptococcus agalactiae serotype III (strain NEM316): pyrD (Q8E6L0)
- Streptococcus agalactiae serotype Ia (strain ATCC 27591 / A909 / CDC SS700): pyrD (Q3K2G4)
- Streptococcus agalactiae serotype V (strain ATCC BAA-611 / 2603 V/R): pyrD (Q8E155)
- Streptococcus equi subsp. equi (strain 4047): pyrD (C0M8R7)
- Streptococcus equi subsp. zooepidemicus (strain H70): pyrD (C0MCW6)
- Streptococcus pneumoniae (strain ATCC BAA-255 / R6): pyrDA (Q8DQG9)
- Streptococcus pneumoniae serotype 4 (strain ATCC BAA-334 / TIGR4): pyrDA (Q9X9S0)
- Streptococcus pyogenes serotype M1: pyrD (Q99Z28)
- Streptococcus pyogenes serotype M18 (strain MGAS8232): pyrD (Q8P0C0)
- Streptococcus pyogenes serotype M3 (strain ATCC BAA-595 / MGAS315): pyrD (P0DD66)
- Streptococcus pyogenes serotype M3 (strain SSI-1): pyrD (P0DD67)
- Streptococcus pyogenes serotype M5 (strain Manfredo): pyrD (A2RDV3)
- Streptococcus uberis (strain ATCC BAA-854 / 0140J): pyrD (B9DUS7)
- Sulfurihydrogenibium sp. (strain YO3AOP1): pyrD (B2V726)
- Trypanosoma brucei brucei (strain 927/4 GUTat10.1): Tb927.5.3830 (Q57U83)
- Trypanosoma cruzi (strain CL Brener): pyr4 (Q4D3W2)

Literature: PMID:17617217, PMID:10673429, PMID:12072960, PMID:9655329, PMID:12106873, PMID:8732756, PMID:11437361, PMID:18808149, PMID:12732650, PMID:6087880, PMID:8021180

Enzyme classification: EC 1.3.98.1, dihydroorotate oxidase (fumarate)
Gene Ontology function: GO:1990663 dihydroorotate dehydrogenase (fumarate) activity
Cross-references: MetaCyc RXN-9929; KEGG R01867
Rhea entry RHEA:30059.
